HutC regulon
Nocardia farcinica IFM 10152, RegPrecise 3

Biological process: Histidine utilization
Effector: cis-Urocanic acid
Regulator family: GntR/Others
Regulator locus tag: nfa12250
Regulog: HutC - Nocardiaceae
Regulator type: Transcription factor
Regulation mode: repressor
Size: 11 genes in 5 operons
Method: comparative genomics reconstruction; positions are relative to the first gene's start codon

Regulated operons:
- fadE15-nfa12310-nfa12320. Site: AAGCCTGTCTATACAGGAAT at -175 (score 6.2). Genes: fadE15 (nfa12300): Butyryl-CoA dehydrogenase (EC 1.3.99.2); nfa12310: CAIB/BAIF family protein; nfa12320: Transcriptional regulator, IclR family.
- COG1457-hutI-hutG. Site: CAGCCTGTCTATACAGGCAT at -99 (score 5.9). Genes: COG1457 (nfa12330): Predicted histidine transporter, Purine-cytosine permease family; hutI (nfa12340): Imidazolonepropionase (EC 3.5.2.7); hutG (nfa12350): Formiminoglutamase (EC 3.5.3.8).
- hutU. Site: TTGCTTGTATATACAGGACT at -81 (score 5.9). Genes: hutU (nfa12270): Urocanate hydratase (EC 4.2.1.49).
- gdh-hutC. Site: AGTCCTGTATATACAAGCAA at -131 (score 5.9). Genes: gdh (nfa12260): NAD-specific glutamate dehydrogenase (EC 1.4.1.2), large form; hutC (nfa12250): Histidine utilization repressor, GntR family.
- COG1113-hutH. Site: ATTCCTGTATAGACAGGCTT at -107 (score 6.2). Genes: COG1113 (nfa12290): Predicted histidine transporter, Gamma-aminobutyrate permease family; hutH (nfa12280): Histidine ammonia-lyase (EC 4.3.1.3).
